Reaction: 3'-Phosphoadenylyl sulfate + Taurolithocholate <-> Adenosine 3',5'-bisphosphate + Taurolithocholate sulfate (SABIO-RK)